bromuconazole
Rattus norvegicus, Comparative Toxicogenomics Database, MeSH C573694

Bromuconazole results in increased expression of mRNA:
- Cyp1a2, Cyp27a1, Cyp2b1, Cyp2b2, Cyp2c11, Cyp2c6, Cyp3a9, Gfra3, Gpam, Gpr39, Hacl1, Hnf1a, Hprt1, Ier5, Insig1, Insig2, Kalrn, Nfil3, Nr0b2, Nr1h4, Pex5, Prkar2a, Rorc, Sesn2, Ugt2b1, Ugt2b7, Wdr6 (PMID 33789219)
- Bax, Tp53 (PMID 36370923)

Bromuconazole results in decreased expression of mRNA:
- Abcc2, Akr1c8, Crot, Cyp8b1, Fabp7, Gckr, Hsd17b2, Hsp90aa1, Ifit3, Isg15, Jade1, Kynu, Lpl, Mx2, Nr1d1, Nr1d2, Rn7sl1, Slc28a2, Slfn4 (PMID 33789219)
- Bcl2 (PMID 36370923)

Bromuconazole affects the expression of mRNA:
- Cldn1, Fam13a, Lgalsl, Manea (PMID 33789219)

Bromuconazole results in decreased expression of:
- Cyp2b1, Nr1i3 (PMID 28532222)

Bromuconazole results in increased expression of:
- Cyp3a23-3a1, Nr1i2 (PMID 28532222)

Bromuconazole results in increased activity of mRNA:
- Casp3 (PMID 36370923)

Bromuconazole results in increased expression of protein:
- Got1 (PMID 33789219)

Bromuconazole results in decreased expression of protein:
- Pparg (PMID 33789219)

Effects on cell and tissue processes:
- bromuconazole results in increased apoptotic process, in Brain, Cell Line, Tumor (PMID 36370923)
- bromuconazole results in increased lipid oxidation, in Liver (PMID 28532222)
- [bromuconazole results in increased lipid oxidation] which results in increased abundance of Malondialdehyde, in Liver (PMID 28532222)
- bromuconazole affects low-density lipoprotein receptor particle metabolic process, in Liver, Blood, Serum (PMID 33789219)
- bromuconazole results in increased negative regulation of cholesterol biosynthetic process, in Liver, Blood, Serum (PMID 33789219)
- bromuconazole results in increased negative regulation of mitochondrial membrane potential, in Brain, Cell Line, Tumor (PMID 36370923)
- bromuconazole results in increased negative regulation of mitotic cell cycle DNA replication, in Brain, Cell Line, Tumor (PMID 36370923)
- bromuconazole results in increased negative regulation of superoxide dismutase activity, in Liver (PMID 28532222)
- bromuconazole results in increased negative regulation of triglyceride biosynthetic process, in Liver, Blood, Serum (PMID 33789219)
- bromuconazole results in increased positive regulation of necrotic cell death, in Liver (PMID 28532222)
- bromuconazole results in increased pyruvate biosynthetic process, in Liver (PMID 33789219)
- bromuconazole affects regulation of cell cycle phase transition, in Brain, Cell Line, Tumor (PMID 36370923)
